Pathway figure: Reduction reactions dominate the interactions between Mg alloys and cells: Understanding the mechanisms
Paper: Reduction reactions dominate the interactions between Mg alloys and cells: Understanding the mechanisms. Jua Kim, et al. Bioact Mater. 2025 Mar;45(NA). PMC11647666, F11
Automatic matches of the figure's words to Homo sapiens gene names (unchecked): MTOR, TRPM7, EGFR, ROR1, ROR2, TSC1, TSC2, RHEB, APC, CTNNB1, BNIP3, SOX9, FOSL1, CCN4

Caption: Schematic illustrations show major signaling pathways affected by Mg corrosion, confirmed with transcriptome sequencing, proteome analysis, and qPCR, as well as supported by other references to encapsulate how reduction reactions affect the following pathways [[101], [102], [103], [104], [105]]
